L-glutamate gamma-semialdehyde dehydrogenase
Rhea reaction RHEA:24943

Enzyme classification: EC 1.2.1.88, L-glutamate gamma-semialdehyde dehydrogenase
Equation: (3R,5S)-1-pyrroline-3-hydroxy-5-carboxylate + NADP(+) + 2 H2O = (4S)-4-hydroxy-L-glutamate + NADPH + H(+)
Left side:
- (3R,5S)-1-pyrroline-3-hydroxy-5-carboxylate: CHEBI:62612; formula C5H6NO3, charge -1; SMILES O=C([O-])[C@@H]1C[C@@H](O)C=N1
- NADP(+) [NADP(3−)]: CHEBI:58349; formula C21H25N7O17P3, charge -3; SMILES NC(=O)c1ccc[n+]([C@@H]2O[C@H](COP(=O)([O-])OP(=O)([O-])OC[C@H]3O[C@@H](n4cnc5c(N)ncnc54)[C@H](OP(=O)([O-])[O-])[C@@H]3O)[C@@H](O)[C@H]2O)c1
- 2 x H2O [water]: CHEBI:15377; formula H2O, charge 0; SMILES O
Right side:
- (4S)-4-hydroxy-L-glutamate [erythro-4-hydroxy-L-glutamate(1−)]: CHEBI:6331; formula C5H8NO5, charge -1; SMILES [NH3+][C@@H](C[C@@H](O)C(=O)[O-])C(=O)[O-]
- NADPH [NADPH(4−)]: CHEBI:57783; formula C21H26N7O17P3, charge -4; SMILES NC(=O)C1=CN([C@@H]2O[C@H](COP(=O)([O-])OP(=O)([O-])OC[C@H]3O[C@@H](n4cnc5c(N)ncnc54)[C@H](OP(=O)([O-])[O-])[C@@H]3O)[C@@H](O)[C@H]2O)C=CC1
- H(+) [hydron]: CHEBI:15378; formula H, charge 1; SMILES [H+]
Reaction SMILES (left to right): O=C([O-])[C@@H]1C[C@@H](O)C=N1.NC(=O)C1=CC=C[N+]([C@@H]2O[C@H](COP(=O)([O-])OP(=O)([O-])OC[C@H]3O[C@@H](N4C=NC5=C4N=CN=C5N)[C@H](OP(=O)([O-])[O-])[C@@H]3O)[C@@H](O)[C@H]2O)=C1.[H]O[H].[H]O[H]>>[NH3+][C@@H](C[C@@H](O)C(=O)[O-])C(=O)[O-].NC(=O)C1=CN([C@@H]2O[C@H](COP(=O)([O-])OP(=O)([O-])OC[C@H]3O[C@@H](N4C=NC5=C4N=CN=C5N)[C@H](OP(=O)([O-])[O-])[C@@H]3O)[C@@H](O)[C@H]2O)C=CC1.[H+]
Status: approved, chemically balanced.
Cross-references: KEGG R04445

Literature: PMID:13681370
